# Delta-type opioid receptor

Organism: Homo sapiens
Source: CORUM
Cell line: HEK293 cells
Purification: bioluminescence resonance energy transfer; coimmunoprecipitation; fluorescent resonance energy transfer
Reference: PMID 11278447

Subunits (1):
- OPRD1 (opioid receptor delta 1): Delta-type opioid receptor; 2 copies

Synonyms: OPRD1 homodimer
Functions: G protein-coupled receptor signaling pathway; G protein-coupled opioid receptor signaling pathway
Drugs: Naltrexone, naloxone, and nalmefene are opioid receptor antagonists (PMID: 37860852). Morphine and structurally related derivatives (e.g., oxycodone, oxymorphone, buprenorphine) are highly effective opioid analgesics, mediating their effects via the activation of opioid receptors, with the mu-opioid receptor subtype as the primary molecular target. However, they also cause addiction and overdose deaths, which has led to a global opioid crisis in the last decades (PMID: 34577147). Eluxadoline is a locally acting mixed mu- and kappa-opioid receptor agonist and delta-receptor antagonist approved by the Food and Drug Administration (FDA) for treatment of adults with the diarrhea-predominant form of irritable bowel syndrome (PMID: 32308371).
